Regulator: FBXL18
Type: protein
Organism: Homo sapiens
Identifier: Q96ME1
Protein name: F-box/LRR-repeat protein 18

Targets:
- FBXL18 up-regulates the activity of Cullin 1-RBX1-Skp1 (complex) by binding. PMID 25654763
- FBXL18 destabilizes ERCC3 by binding. PMID 30762924
- FBXL18 destabilizes FBXL7 by binding. PMID 25654763